RHEA:18049: acetylornithine transaminase

Enzyme classification: EC 2.6.1.11, acetylornithine transaminase
Equation: N(2)-acetyl-L-ornithine + 2-oxoglutarate = N-acetyl-L-glutamate 5-semialdehyde + L-glutamate
Participants:
- N(2)-acetyl-L-ornithine [N2-acetyl-L-ornithine zwitterion]: CHEBI:57805; formula C7H14N2O3, charge 0; SMILES CC(=O)N[C@@H](CCC[NH3+])C(=O)[O-]
- 2-oxoglutarate [2-oxoglutarate(2−)]: CHEBI:16810; formula C5H4O5, charge -2; SMILES O=C([O-])CCC(=O)C(=O)[O-]
- N-acetyl-L-glutamate 5-semialdehyde [2-acetamido-5-oxopentanoate]: CHEBI:29123; formula C7H10NO4, charge -1; SMILES CC(=O)N[C@@H](CCC=O)C(=O)[O-]
- L-glutamate [L-glutamate(1−)]: CHEBI:29985; formula C5H8NO4, charge -1; SMILES [NH3+][C@@H](CCC(=O)[O-])C(=O)[O-]
Reaction SMILES (left to right): CC(=O)N[C@@H](CCC[NH3+])C(=O)[O-].O=C([O-])CCC(=O)C(=O)[O-]>>CC(=O)N[C@@H](CCC=O)C(=O)[O-].[NH3+][C@@H](CCC(=O)[O-])C(=O)[O-]
Status: approved, chemically balanced.
Gene Ontology function: GO:0003992 N2-acetyl-L-ornithine:2-oxoglutarate 5-transaminase activity
Cross-references: MetaCyc ACETYLORNTRANSAM-RXN; KEGG R02283

Enzymes curated in Swiss-Prot (106 proteins, 100 organisms):
- Escherichia coli (strain K12): argD, Acetylornithine/succinyldiaminopimelate aminotransferase (P18335; experimental; PMID:10074354)
- Pseudomonas aeruginosa (strain ATCC 15692 / DSM 22644 / CIP 104116 / JCM 14847 / LMG 12228 / 1C / PRS 101 / PAO1): aruC, Succinylornithine transaminase/acetylornithine aminotransferase (O30508; experimental; PMID:9393691)
- Saccharomyces cerevisiae (strain ATCC 204508 / S288c) (Baker's yeast): ARG8, Acetylornithine aminotransferase, mitochondrial (P18544; physiological direction right-to-left; experimental; PMID:2199330)
- Salmonella typhimurium (strain LT2 / SGSC1412 / ATCC 700720): argD, Acetylornithine/succinyldiaminopimelate aminotransferase (P40732; experimental; PMID:17680699)
- Synechocystis sp. (strain ATCC 27184 / PCC 6803 / Kazusa): argD, Acetylornithine aminotransferase (P73133; experimental; PMID:36982927)
- Agrobacterium fabrum (strain C58 / ATCC 33970) (Agrobacterium tumefaciens (strain C58)): argD, Acetylornithine aminotransferase (Q8UI71; by sequence model)
- Alnus glutinosa (European alder) (Betula alnus var. glutinosa): AG118, Acetylornithine aminotransferase, mitochondrial (O04866)
- Aquifex aeolicus (strain VF5): argD, Acetylornithine aminotransferase (O66442; by sequence model)
- Arabidopsis thaliana (Mouse-ear cress): WIN1, Acetylornithine aminotransferase, chloroplastic/mitochondrial (Q9M8M7)
- Archaeoglobus fulgidus (strain ATCC 49558 / DSM 4304 / JCM 9628 / NBRC 100126 / VC-16): argD, Acetylornithine aminotransferase (O30156; by sequence model)
- Bacillus amyloliquefaciens (Bacillus velezensis): argD, Acetylornithine aminotransferase (Q9ZJ10; by similarity)
- Bacillus anthracis: argD, Acetylornithine aminotransferase (Q81M98; by sequence model)
- Bacillus cereus (strain ATCC 14579 / DSM 31 / CCUG 7414 / JCM 2152 / NBRC 15305 / NCIMB 9373 / NCTC 2599 / NRRL B-3711): argD, Acetylornithine aminotransferase (Q818W2; by sequence model)
- Bacillus subtilis (strain 168): argD, Acetylornithine aminotransferase (P36839; by sequence model)
- Bifidobacterium longum (strain NCC 2705): argD, Acetylornithine aminotransferase (P59315; by sequence model)
- Bordetella bronchiseptica (strain ATCC BAA-588 / NCTC 13252 / RB50) (Alcaligenes bronchisepticus): argD2, Acetylornithine aminotransferase 2 (Q7WDN7; by sequence model); argD1, Acetylornithine aminotransferase 1 (Q7WKW5; by sequence model)
- Bordetella parapertussis (strain 12822 / ATCC BAA-587 / NCTC 13253): argD2, Acetylornithine aminotransferase 2 (Q7W2N9; by sequence model); argD1, Acetylornithine aminotransferase 1 (Q7W7H6; by sequence model)
- Bordetella pertussis (strain Tohama I / ATCC BAA-589 / NCTC 13251): argD2, Acetylornithine aminotransferase 2 (Q7VSH3; by sequence model); argD1, Acetylornithine aminotransferase 1 (Q7VTJ7; by sequence model)
- Bradyrhizobium diazoefficiens (strain JCM 10833 / BCRC 13528 / IAM 13628 / NBRC 14792 / USDA 110): argD2, Acetylornithine aminotransferase 2 (Q89LG2; by sequence model); argD1, Acetylornithine aminotransferase 1 (Q89VE9; by sequence model)
- Brucella melitensis biotype 1 (strain ATCC 23456 / CCUG 17765 / NCTC 10094 / 16M): argD, Acetylornithine aminotransferase (P63566; by sequence model)
- Brucella suis biovar 1 (strain 1330): argD, Acetylornithine aminotransferase (P63567; by sequence model)
- Buchnera aphidicola subsp. Acyrthosiphon pisum (strain APS) (Acyrthosiphon pisum symbiotic bacterium): argD, Acetylornithine/succinyldiaminopimelate aminotransferase (P57600; by sequence model)
- Buchnera aphidicola subsp. Schizaphis graminum (strain Sg): argD, Acetylornithine/succinyldiaminopimelate aminotransferase (P59086; by sequence model)
- Caldanaerobacter subterraneus subsp. tengcongensis (strain DSM 15242 / JCM 11007 / NBRC 100824 / MB4) (Thermoanaerobacter tengcongensis): argD, Acetylornithine aminotransferase (Q8R7C1; by sequence model)
- Campylobacter jejuni subsp. jejuni serotype O:2 (strain ATCC 700819 / NCTC 11168): argD, Acetylornithine aminotransferase (Q9PIR7; by sequence model)
- Candida glabrata (strain ATCC 2001 / BCRC 20586 / JCM 3761 / NBRC 0622 / NRRL Y-65 / CBS 138) (Yeast) (Nakaseomyces glabratus): ARG8, Acetylornithine aminotransferase, mitochondrial (Q6FXA4)
- Caulobacter vibrioides (strain ATCC 19089 / CIP 103742 / CB 15) (Caulobacter crescentus): argD2, Acetylornithine aminotransferase 2 (Q9A652; by sequence model); argD1, Acetylornithine aminotransferase 1 (Q9AAL3; by sequence model)
- Chlorobaculum tepidum (strain ATCC 49652 / DSM 12025 / NBRC 103806 / TLS) (Chlorobium tepidum): argD, Acetylornithine aminotransferase (P59316; by sequence model)
- Clostridium acetobutylicum (strain ATCC 824 / DSM 792 / JCM 1419 / IAM 19013 / LMG 5710 / NBRC 13948 / NRRL B-527 / VKM B-1787 / 2291 / W): argD, Acetylornithine aminotransferase (Q97GH9; by sequence model)
- Corynebacterium efficiens (strain DSM 44549 / YS-314 / AJ 12310 / JCM 11189 / NBRC 100395): argD, Acetylornithine aminotransferase (Q8FTN2; by sequence model)
- Corynebacterium glutamicum (strain ATCC 13032 / DSM 20300 / JCM 1318 / BCRC 11384 / CCUG 27702 / LMG 3730 / NBRC 12168 / NCIMB 10025 / NRRL B-2784 / 534): argD, Acetylornithine aminotransferase (Q59282; by sequence model)
- Debaryomyces hansenii (strain ATCC 36239 / CBS 767 / BCRC 21394 / JCM 1990 / NBRC 0083 / IGC 2968) (Yeast) (Torulaspora hansenii): ARG8, Acetylornithine aminotransferase, mitochondrial (Q6BUP9)
- Dictyostelium discoideum (Social amoeba): argD, Probable acetylornithine aminotransferase, mitochondrial (Q55DT8)
- Eremothecium gossypii (strain ATCC 10895 / CBS 109.51 / FGSC 9923 / NRRL Y-1056) (Yeast) (Ashbya gossypii): ARG8, Acetylornithine aminotransferase, mitochondrial (Q75AW1)
- Escherichia coli O157:H7: argD, Acetylornithine/succinyldiaminopimelate aminotransferase (Q8X4S6; by sequence model)
- Escherichia coli O6:H1 (strain CFT073 / ATCC 700928 / UPEC): argD, Acetylornithine/succinyldiaminopimelate aminotransferase (P59317; by sequence model)
- Geobacillus stearothermophilus (Bacillus stearothermophilus): argD, Acetylornithine aminotransferase (Q07907; by sequence model)
- Gloeobacter violaceus (strain ATCC 29082 / PCC 7421): argD, Acetylornithine aminotransferase (Q7NN66; by sequence model)
- Haemophilus ducreyi (strain 35000HP / ATCC 700724): argD, Acetylornithine aminotransferase (Q7VMS5; by sequence model)
- Halalkalibacterium halodurans (strain ATCC BAA-125 / DSM 18197 / FERM 7344 / JCM 9153 / C-125) (Bacillus halodurans): argD, Acetylornithine aminotransferase (Q9K8V5; by sequence model)
- Kluyveromyces lactis (strain ATCC 8585 / CBS 2359 / DSM 70799 / NBRC 1267 / NRRL Y-1140 / WM37) (Yeast) (Candida sphaerica): ARG8, Acetylornithine aminotransferase, mitochondrial (O14433)
- Lactiplantibacillus plantarum (strain ATCC BAA-793 / NCIMB 8826 / WCFS1) (Lactobacillus plantarum): argD, Acetylornithine aminotransferase (O08321; by sequence model)
- Lactococcus lactis subsp. lactis (strain IL1403) (Streptococcus lactis): argD, Acetylornithine aminotransferase (Q9CHD3; by sequence model)
- Leptospira interrogans serogroup Icterohaemorrhagiae serovar Lai (strain 56601): argD, Acetylornithine aminotransferase (P24087; by sequence model)
- Leptospira interrogans serogroup Icterohaemorrhagiae serovar copenhageni (strain Fiocruz L1-130): argD, Acetylornithine aminotransferase (Q72RH8; by sequence model)
- Listeria innocua serovar 6a (strain ATCC BAA-680 / CLIP 11262): argD, Acetylornithine aminotransferase (Q92BC0; by sequence model)
- Listeria monocytogenes serotype 4b (strain F2365): argD, Acetylornithine aminotransferase (Q71Z79; by sequence model)
- Listeria monocytogenes serovar 1/2a (strain ATCC BAA-679 / EGD-e): argD, Acetylornithine aminotransferase (Q8Y6U4; by sequence model)
- Mesorhizobium japonicum (strain LMG 29417 / CECT 9101 / MAFF 303099) (Mesorhizobium loti (strain MAFF 303099)): argD, Acetylornithine aminotransferase (Q98BB7; by sequence model)
- Methanocaldococcus jannaschii (strain ATCC 43067 / DSM 2661 / JAL-1 / JCM 10045 / NBRC 100440) (Methanococcus jannaschii): argD, Acetylornithine aminotransferase (Q58131; by sequence model)
- Methanopyrus kandleri (strain AV19 / DSM 6324 / JCM 9639 / NBRC 100938): argD, Acetylornithine aminotransferase (Q8TUZ5; by sequence model)
- Methanosarcina acetivorans (strain ATCC 35395 / DSM 2834 / JCM 12185 / C2A): argD, Acetylornithine aminotransferase (Q8TUE8; by sequence model)
- Methanosarcina mazei (strain ATCC BAA-159 / DSM 3647 / Goe1 / Go1 / JCM 11833 / OCM 88) (Methanosarcina frisia): argD, Acetylornithine aminotransferase (Q8PX16; by sequence model)
- Methanothermobacter thermautotrophicus (strain ATCC 29096 / DSM 1053 / JCM 10044 / NBRC 100330 / Delta H) (Methanobacterium thermoautotrophicum): argD, Acetylornithine aminotransferase (O27392; by sequence model)
- Mycobacterium bovis (strain ATCC BAA-935 / AF2122/97): argD, Acetylornithine aminotransferase (P63569; by sequence model)
- Mycobacterium leprae (strain TN): argD, Acetylornithine aminotransferase (Q9CC12; by sequence model)
- Mycobacterium tuberculosis (strain ATCC 25618 / H37Rv): argD, Acetylornithine aminotransferase (P9WPZ7; by sequence model)
- Mycobacterium tuberculosis (strain CDC 1551 / Oshkosh): argD, Acetylornithine aminotransferase (P9WPZ6; by sequence model)
- Mycolicibacterium smegmatis (strain ATCC 700084 / mc(2)155) (Mycobacterium smegmatis): argD, Acetylornithine aminotransferase (A0QYS9; by sequence model)
- Myxococcus xanthus: argD, Acetylornithine aminotransferase (P59318; by sequence model)
- Neisseria meningitidis serogroup A / serotype 4A (strain DSM 15465 / Z2491): argD, Acetylornithine aminotransferase (Q9JTX9; by sequence model)
- Neisseria meningitidis serogroup B (strain ATCC BAA-335 / MC58): argD, Acetylornithine aminotransferase (Q9JYY4; by sequence model)
- Neurospora crassa (strain ATCC 24698 / 74-OR23-1A / CBS 708.71 / DSM 1257 / FGSC 987): arg-8, Acetylornithine aminotransferase, mitochondrial (Q9P3I3)
- Nitrosomonas europaea (strain ATCC 19718 / CIP 103999 / KCTC 2705 / NBRC 14298): argD, Acetylornithine aminotransferase (Q82UP3; by sequence model)
- Nostoc sp. (strain PCC 7120 / SAG 25.82 / UTEX 2576): argD, Acetylornithine aminotransferase (P54752; by sequence model)
- Oceanobacillus iheyensis (strain DSM 14371 / CIP 107618 / JCM 11309 / KCTC 3954 / HTE831): argD, Acetylornithine aminotransferase (Q8CUM9; by sequence model)
- Parasynechococcus marenigrum (strain WH8102): argD, Acetylornithine aminotransferase (Q7U5R5; by sequence model)
- Pasteurella multocida (strain Pm70): argD, Acetylornithine aminotransferase (Q9CNT1; by sequence model)
- Photorhabdus laumondii subsp. laumondii (strain DSM 15139 / CIP 105565 / TT01) (Photorhabdus luminescens subsp. laumondii): argD, Acetylornithine/succinyldiaminopimelate aminotransferase (Q7N9E5; by sequence model)
- Prochlorococcus marinus (strain MIT 9313): argD, Acetylornithine aminotransferase (Q7V8L1; by sequence model)
- Prochlorococcus marinus (strain SARG / CCMP1375 / SS120): argD, Acetylornithine aminotransferase (Q7VAS9; by sequence model)
- Prochlorococcus marinus subsp. pastoris (strain CCMP1986 / NIES-2087 / MED4): argD, Acetylornithine aminotransferase (Q7V0G0; by sequence model)
- Pseudomonas putida (strain ATCC 47054 / DSM 6125 / CFBP 8728 / NCIMB 11950 / KT2440): argD, Acetylornithine aminotransferase (P59319; by sequence model)
- Pseudomonas syringae pv. tomato (strain ATCC BAA-871 / DC3000): argD2, Acetylornithine aminotransferase 2 (Q882K8; by sequence model); argD1, Acetylornithine aminotransferase 1 (Q885K0; by sequence model)
- Ralstonia nicotianae (strain ATCC BAA-1114 / GMI1000) (Ralstonia solanacearum): argD, Acetylornithine aminotransferase (Q8XWN8; by sequence model)
- Rhizobium meliloti (strain 1021) (Ensifer meliloti) (Sinorhizobium meliloti): argD, Acetylornithine aminotransferase (Q92SA0; by sequence model)
- Rhodobacter capsulatus (strain ATCC BAA-309 / NBRC 16581 / SB1003): argD, Acetylornithine aminotransferase (P30900; by sequence model)
- Salmonella typhi: argD, Acetylornithine/succinyldiaminopimelate aminotransferase (Q8Z1Z3; by sequence model)
- Schizosaccharomyces pombe (strain 972 / ATCC 24843) (Fission yeast): arg1, Probable acetylornithine aminotransferase, mitochondrial (O74548)
- Shewanella oneidensis (strain ATCC 700550 / JCM 31522 / CIP 106686 / LMG 19005 / NCIMB 14063 / MR-1): argD, Acetylornithine aminotransferase (P59320; by sequence model)
- Shigella flexneri: argD, Acetylornithine/succinyldiaminopimelate aminotransferase (P59321; by sequence model)
- Staphylococcus epidermidis (strain ATCC 12228 / FDA PCI 1200): argD, Acetylornithine aminotransferase (Q8CSG1; by sequence model)
- Staphylococcus epidermidis (strain ATCC 35984 / DSM 28319 / BCRC 17069 / CCUG 31568 / BM 3577 / RP62A): argD, Acetylornithine aminotransferase (Q5HP24; by sequence model)
- Streptococcus mutans serotype c (strain ATCC 700610 / UA159): argD, Acetylornithine aminotransferase (Q59928; by sequence model)
- Streptomyces avermitilis (strain ATCC 31267 / DSM 46492 / JCM 5070 / NBRC 14893 / NCIMB 12804 / NRRL 8165 / MA-4680): argD, Acetylornithine aminotransferase (Q828A3; by sequence model)
- Streptomyces clavuligerus: argD, Acetylornithine aminotransferase (Q9LCS5; by sequence model)
- Streptomyces coelicolor (strain ATCC BAA-471 / A3(2) / M145): argD, Acetylornithine aminotransferase (Q9L1A4; by sequence model)
- Thermosynechococcus vestitus (strain NIES-2133 / IAM M-273 / BP-1): argD, Acetylornithine aminotransferase (P59322; by sequence model)
- Thermotoga maritima (strain ATCC 43589 / DSM 3109 / JCM 10099 / NBRC 100826 / MSB8): argD, Acetylornithine aminotransferase (Q9X2A5; by sequence model)
- Vibrio cholerae serotype O1 (strain ATCC 39315 / El Tor Inaba N16961): argD, Acetylornithine aminotransferase (Q9KNW2; by sequence model)
- Vibrio parahaemolyticus serotype O3:K6 (strain RIMD 2210633): argD, Acetylornithine aminotransferase (Q87L20; by sequence model)
- Vibrio vulnificus (strain CMCP6): argD, Acetylornithine aminotransferase (P59323; by sequence model)
- Vibrio vulnificus (strain YJ016): argD, Acetylornithine aminotransferase (Q7MH19; by sequence model)
- Wolinella succinogenes (strain ATCC 29543 / DSM 1740 / CCUG 13145 / JCM 31913 / LMG 7466 / NCTC 11488 / FDC 602W) (Vibrio succinogenes): argD, Acetylornithine aminotransferase (Q7MAE6; by sequence model)
- Xanthomonas campestris pv. campestris (strain ATCC 33913 / DSM 3586 / NCPPB 528 / LMG 568 / P 25): argD, Acetylornithine aminotransferase (Q8P5Q4; by sequence model)
- Xanthomonas citri pv. citri (strain 306): argD, Acetylornithine aminotransferase (Q8PH31; by sequence model)
- Xylella fastidiosa (strain 9a5c): argD, Acetylornithine aminotransferase (Q9PDF2; by sequence model)
- Xylella fastidiosa (strain Temecula1 / ATCC 700964): argD, Acetylornithine aminotransferase (Q87DM8; by sequence model)
- Yarrowia lipolytica (strain CLIB 122 / E 150) (Yeast) (Candida lipolytica): ARG8, Acetylornithine aminotransferase, mitochondrial (Q6C846)
- Yersinia pestis: argD, Acetylornithine/succinyldiaminopimelate aminotransferase (P59324; by sequence model)

Literature: PMID:10074354, PMID:17680699, PMID:9393691
